Organism: Staphylococcus carnosus (strain TM300)

Sub-pathway: menaquinol from 1,4-dihydroxy-2-naphthoate
Step 2 of 2: Demethylmenaquinone methyltransferase, gene menG (Sca_1103), UniProt B9DNV5, EC 2.1.1.163
  a 2-demethylmenaquinol + S-adenosyl-L-methionine = a menaquinol + S-adenosyl-L-homocysteine + H(+) [RHEA:42640]
  Function: Methyltransferase required for the conversion of demethylmenaquinol (DMKH2) to menaquinol (MKH2).
  Evidence for the pathway: by sequence model

Pathway: menaquinone biosynthesis (quinol/quinone metabolism) in Staphylococcus carnosus (strain TM300).
